C1y-C1y:*-*:C1a+C1y+O2x-C1a+C5x+O2x; C1y-C1y:*-*:C1y+C1y+O1a-C1y+C5x+O1a; C1y-C5x:*-*:C1y+C1y+O1a-C1y+C1y+O5x
KEGG reaction class RC01014 (atom-type changes at the reaction centre, the different atoms and the matched atoms)

## Substrate-product pairs
- GDP-L-fucose / GDP-4-dehydro-6-deoxy-D-mannose
- UDP-L-rhamnose / UDP-4-dehydro-6-deoxy-D-glucose
- dTDP-L-rhamnose / dTDP-4-oxo-6-deoxy-D-glucose

## Reactions
- UDP-L-rhamnose + NADP+ <=> UDP-4-dehydro-6-deoxy-D-glucose + NADPH + H+ (R03879)
- GDP-L-fucose + NADP+ <=> GDP-4-dehydro-6-deoxy-D-mannose + NADPH + H+ (R05692)
- dTDP-L-rhamnose + NADP+ <=> dTDP-4-oxo-6-deoxy-D-glucose + NADPH + H+ (R08935)

## Pathways
- Fructose and mannose metabolism (rn00051)
- Polyketide sugar unit biosynthesis (rn00523)
- Biosynthesis of various nucleotide sugars (rn00541)
- Metabolic pathways (rn01100)
- Biosynthesis of secondary metabolites (rn01110)
- Biosynthesis of nucleotide sugars (rn01250)

## Orthologs
- GDP-L-fucose synthase [EC:1.1.1.271] (K02377)
- 3,5-epimerase/4-reductase [EC:5.1.3.- 1.1.1.-] (K12451)
